Pathway figure: Transforming growth factorB (TGFB) pathway
Paper: General Aspects of Colorectal Cancer. Josep J. Centelles. ISRN Oncol. 2012;2012:139268. PMC3504424, F5
Automatic matches of the figure's words to Homo sapiens gene names (unchecked): SMAD2, SMAD3, SMAD4
Automatic matches of the figure's words to Mus musculus gene names (unchecked): gs, Gs, Smad2, Smad3, Smad4

Caption: Transforming growth factor-β (TGF-β) pathway. TGF-β receptor is a dimer formed by TβRII (with a binding site for TGF-β) and TβRI (with a glycine/serine rich domain). The complete receptor is autophosphorylated and recruits and phosphorylates a gene regulatory protein called SMAD (adapted from []).
